N-(2-(3-(3,5-bis(trifluoromethyl)phenyl)ureido)ethyl)glycyrrhetinamide
Homo sapiens, Comparative Toxicogenomics Database, MeSH C568507

Effects on cell and tissue processes:
- N-(2-(3-(3,5-bis(trifluoromethyl)phenyl)ureido)ethyl)glycyrrhetinamide results in increased negative regulation of mitotic cell cycle, in Astrocytes, Cell Line, Tumor (PMID 21888390)
- N-(2-(3-(3,5-bis(trifluoromethyl)phenyl)ureido)ethyl)glycyrrhetinamide results in increased negative regulation of mitotic cell cycle, in Lung, Epithelial Cells, Cell Line, Tumor (PMID 21888390)
